MNXR163441: narcotoline hemiacetal:NAD+ 1-oxidoreductase

Reaction: NADH + H(+) + Narcotoline = Narcotoline hemiacetal + NAD(+)
Mass and charge balanced.
Compounds:
- NADH (MNXM10; chebi:57945), C21H27N7O14P2, charge -2, SMILES NC(=O)C1=CN([C@@H]2O[C@H](COP(=O)([O-])OP(=O)([O-])OC[C@H]3O[C@@H](N4C=NC5=C4N=CN=C5N)[C@H](O)[C@@H]3O)[C@@H](O)[C@H]2O)C=CC1
- H(+) (MNXM1; mnx:PROTON), H, charge 1, SMILES [H+]
- Narcotoline (MNXM739113; chebi:7482), C21H21NO7, charge 0, SMILES COC1=C(OC)C2=C(C=C1)[C@@H]([C@H]1C3=C(C=C4OCOC4=C3O)CCN1C)OC2=O
- Narcotoline hemiacetal (MNXM814662; chebi:176935), C21H23NO7, charge 0, SMILES COC1=C(OC)C2=C(C=C1)[C@@H]([C@H]1C3=C(C=C4OCOC4=C3O)CCN1C)OC2O
- NAD(+) (MNXM8; chebi:57540), C21H26N7O14P2, charge -1, SMILES NC(=O)C1=CC=C[N+]([C@@H]2O[C@H](COP(=O)([O-])OP(=O)([O-])OC[C@H]3O[C@@H](N4C=NC5=C4N=CN=C5N)[C@H](O)[C@@H]3O)[C@@H](O)[C@H]2O)=C1
EC numbers: 1.1.1.415 (noscapine synthase)

The same reaction in each source database:
- KEGG R11696 (narcotoline hemiacetal:NAD+ 1-oxidoreductase): Narcotoline hemiacetal + NAD+ <=> Narcotoline + NADH + H+
